EC 3.6.1.55: 8-oxo-dGTP diphosphatase

Reaction catalysed:
- 8-oxo-dGTP + H2O = 8-oxo-dGMP + diphosphate + H(+)
Other names: 7,8-dihydro-8-oxo-dGTP pyrophosphohydrolase; 7,8-dihydro-8-oxoguanine triphosphatase; 8-oxo-dGTPase
Comments:
- This enzyme hydrolyzes the phosphoanhydride bond between the alpha and beta phosphate of 8-oxoguanine-containing nucleoside di- and triphosphates thereby preventing misincorporation of the oxidized purine nucleoside triphosphates into DNA.
- It does not hydrolyze 2-hydroxy-dATP (cf. EC 3.6.1.56).
Class: Hydrolases (EC 3.-.-.-) > Acting on acid anhydrides (EC 3.6.-.-) > In phosphorus-containing anhydrides (EC 3.6.1.-)
Rhea reactions: 8-oxo-dGTP + H2O = 8-oxo-dGMP + diphosphate + H(+) (RHEA:31575)
Cofactors recorded on its proteins: Mg(2+) (15), Mn(2+) (6)

Swiss-Prot proteins (15 in 12 organisms):
- Arabidopsis thaliana (Mouse-ear cress): NUDT1 (Q9CA40)
- Bacillus subtilis (strain 168): mutT (P96590), ytkD (O35013)
- Buchnera aphidicola subsp. Acyrthosiphon pisum (strain APS) (Acyrthosiphon pisum symbiotic bacterium): mutT (P57298)
- Buchnera aphidicola subsp. Schizaphis graminum (strain Sg): mutT (Q8K9U2)
- Escherichia coli (strain K12): mutT (P08337)
- Haemophilus influenzae (strain ATCC 51907 / DSM 11121 / KW20 / Rd): mutT (P44932)
- Mycobacterium tuberculosis (strain ATCC 25618 / H37Rv): mutT2 (P9WIY1), mutT3 (P9WIX9)
- Mycobacterium tuberculosis (strain CDC 1551 / Oshkosh): mutT2 (P9WIY0), mutT3 (P9WIX8)
- Proteus vulgaris: mutT (P32090)
- Streptococcus mutans serotype c (strain ATCC 700610 / UA159): mutX (P95781)
- Streptococcus pneumoniae (strain ATCC BAA-255 / R6): mutX (P59659)
- Streptococcus pneumoniae serotype 4 (strain ATCC BAA-334 / TIGR4): mutX (P41354)
